MNXR177800: cis-delta21-3-oxo-C40:1-[acyl-carrier protein] synthase

Reaction: a cis-delta19-C38:1-[acp] + Malonyl-acyl-carrierprotein- = a cis-delta21-3-oxo-C40:1-[acp] + CO2 + Holo-ACP-Synthases
Not balanced or not checked.
Compounds:
- a cis-delta19-C38:1-[acp] (MNXM11086; metacycM:cis-delta19-C38-ACPs), C52H97N3O9PS*2, charge -1, SMILES [*]N[C@@H](COP(=O)([O-])OCC(C)(C)[C@@H](O)C(=O)NCCC(=O)NCCSC(=O)CCCCCCCCCCCCCCCCC/C=C\CCCCCCCCCCCCCCCCCC)C([*])=O
- Malonyl-acyl-carrierprotein- (MNXM731940; seedM:cpd11492)
- a cis-delta21-3-oxo-C40:1-[acp] (MNXM11088; metacycM:cis-delta21-3-oxo-C40-ACPs), C54H99N3O10PS*2, charge -1, SMILES [*]N[C@@H](COP(=O)([O-])OCC(C)(C)[C@@H](O)C(=O)NCCC(=O)NCCSC(=O)CC(=O)CCCCCCCCCCCCCCCCCCC/C=C\CCCCCCCCCCCCCCCC)C([*])=O
- CO2 (MNXM13; chebi:16526), CO2, charge 0, SMILES O=C=O
- Holo-ACP-Synthases (MNXM527166; seedM:cpd27255)
EC numbers: 2.3.1.41 (beta-ketoacyl-[acyl-carrier-protein] synthase I)

The same reaction in each source database:
- ModelSEED rxn26556 (cis-delta21-3-oxo-C40:1-[acyl-carrier protein] synthase; RXN1G-132.c): Malonyl-acyl-carrierprotein- + a cis-delta19-C38:1-[acp] = CO2 + Holo-ACP-Synthases + a cis-delta21-3-oxo-C40:1-[acp]
- ModelSEED rxn38557 (cis-delta21-3-oxo-C40:1-[acyl-carrier protein] synthase; RXN1G-132.e): Malonyl-acyl-carrierprotein- + a cis-delta19-C38:1-[acp] = CO2 + Holo-ACP-Synthases + a cis-delta21-3-oxo-C40:1-[acp]
